Reaction catalysed:
- nitrite + 2 oxidized [2Fe-2S]-[ferredoxin] + H2O = nitrate + 2 reduced [2Fe-2S]-[ferredoxin] + 2 H(+)
Rhea reactions: nitrite + 2 oxidized [2Fe-2S]-[ferredoxin] + H2O = nitrate + 2 reduced [2Fe-2S]-[ferredoxin] + 2 H(+) (RHEA:21828)
Cofactors recorded on its proteins: [4Fe-4S] cluster (2), Mo-bis(molybdopterin guanine dinucleotide) (2)
Pathways recorded on its proteins:
- Nitrogen metabolism; nitrate reduction (assimilation) (2)

Swiss-Prot proteins (2 in 2 organisms):
- Haloferax mediterranei (strain ATCC 33500 / DSM 1411 / JCM 8866 / NBRC 14739 / NCIMB 2177 / R-4) (Halobacterium mediterranei): nasA (I3R634)
- Streptomyces coelicolor (strain ATCC BAA-471 / A3(2) / M145): nasA (Q9L2E6)

This is EC 1.7.7.2, ferredoxin--nitrate reductase.
Other names: assimilatory nitrate reductase
Class: Oxidoreductases (EC 1.-.-.-) > Acting on other nitrogenous compounds as donors (EC 1.7.-.-) > With an iron-sulfur protein as acceptor (EC 1.7.7.-)
Comments:
- Formerly EC 1.7.99.4.
